Disruption, Intracellular calcium mobilization leads to Disruption, Sarcomere assembly
Key event relationship 1761, AOP-Wiki
Upstream event: Disruption, Intracellular calcium mobilization
Downstream event: Disruption, Sarcomere assembly

Part of:
- L-type calcium channel blockade leading to heart failure via decrease in cardiac contractility (AOP 261)